# O-Phosphorylhydroxylamine
KEGG compound C03629
Also called: O-Phosphonohydroxylamine

## Properties
Formula: H2PO4NH2
Exact mass: 112.9878
Mol weight: 113.0098

## Cross-references
PubChem: 6412
ChEBI: 28048
NIKKAJI: J1.389.234B
